MESP2 (mesoderm posterior bHLH transcription factor 2)
Homo sapiens, CollecTRI2

Regulator class: DNA-binding transcription factor
Content: signed links from curated resources and from text mining of abstracts (ExTRI2); counts in brackets are statements of an increase or a decrease

Activated targets (8):
- CDKN1A (cyclin dependent kinase inhibitor 1A): ExTRI2; PMID 32572506
- DLL3 (delta like canonical Notch ligand 3): ExTRI2; PMID 27894818
- EPHA4 (EPH receptor A4): ExTRI2, NTNU Curated (3 up, 0 down); PMID 16728472
- FGFR1 (fibroblast growth factor receptor 1): ExTRI2; PMID 9739106
- LFNG (LFNG O-fucosylpeptide 3-beta-N-acetylglucosaminyltransferase): ExTRI2; PMID 15902259
- LMO4 (LIM domain only 4): ExTRI2; PMID 9736723
- NOTCH2 (notch receptor 2): ExTRI2; PMID 9739106
- PCDH8 (protocadherin 8): ExTRI2, GEREDB; PMID 12591245

Repressed targets (7):
- CDK4 (cyclin dependent kinase 4): ExTRI2; PMID 32572506
- DLL1 (delta like canonical Notch ligand 1): ExTRI2, GEREDB (0 up, 2 down); PMID 10932180
- MESP1 (mesoderm posterior bHLH transcription factor 1): ExTRI2 (1 up, 3 down); PMID 35025872, 17306789, 16996494
- NOTCH1 (notch receptor 1): ExTRI2, GEREDB (2 up, 1 down); PMID 15902259, 17306789, 12900443, 9739106
- RIPPLY2 (ripply transcriptional repressor 2): ExTRI2; PMID 17360776, 25641698
- TBX6 (T-box transcription factor 6): ExTRI2; PMID 25641698
- UNCX (UNC homeobox): ExTRI2, GEREDB (0 up, 3 down); PMID 16728472, 17477400

Targets with no sign in the literature, given a positive sign by the database's default rules (11):
- PAX1 (paired box 1): ExTRI2; PMID 23727513
- SKP2 (S-phase kinase associated protein 2): ExTRI2; PMID 36854722
- GATA4 (GATA binding protein 4): ExTRI2; PMID 32572506
- PAX3 (paired box 3): ExTRI2, GEREDB; PMID 17477400
- STAR (steroidogenic acute regulatory protein): ExTRI2; PMID 37315842
- PAX9 (paired box 9): ExTRI2; PMID 17477400
- MYOCD (myocardin): ExTRI2; PMID 32572506
- TBX18 (T-box transcription factor 18): ExTRI2; PMID 15155583
- CFC1 (cryptic, EGF-CFC family member 1): ExTRI2; PMID 32572506
- NKX2-5 (NK2 homeobox 5): ExTRI2; PMID 32572506
- CYP11A1 (cytochrome P450 family 11 subfamily A member 1): ExTRI2; PMID 37315842
